MNXR147769: UDP-N-acetyl-D-glucosamine:poly(ribitol-phosphate) N-acetyl-D-glucosaminyltransferase

Reaction: UDP (MNXM1102128) + H(+) (MNXM1) + N-Acetyl-D-glucosaminyl-poly(ribitol phosphate) (MNXM741535) = UDP-N-acetyl-alpha-D-glucosamine (MNXM1104529) + Poly(ribitol phosphate) (MNXM740141)
Mass and charge balanced.
Compounds:
- UDP (MNXM1102128; chebi:58223), C9H11N2O12P2, charge -3, SMILES O=C1C=CN([C@@H]2O[C@H](COP(=O)([O-])OP(=O)([O-])[O-])[C@@H](O)[C@H]2O)C(=O)N1
- H(+) (MNXM1; mnx:PROTON), H, charge 1, SMILES [H+]
- N-Acetyl-D-glucosaminyl-poly(ribitol phosphate) (MNXM741535; keggC:C04667), C13H24NO12P*2, charge 0, SMILES [*]C[C@H](O)[C@H](O)[C@@H](COP(=O)(O)O[*])OC1O[C@H](CO)[C@@H](O)[C@H](O)[C@H]1NC(C)=O
- UDP-N-acetyl-alpha-D-glucosamine (MNXM1104529; chebi:57705), C17H25N3O17P2, charge -2, SMILES CC(=O)N[C@H]1[C@@H](OP(=O)([O-])OP(=O)([O-])OC[C@H]2O[C@@H](N3C=CC(=O)NC3=O)[C@H](O)[C@@H]2O)O[C@H](CO)[C@@H](O)[C@@H]1O
- Poly(ribitol phosphate) (MNXM740141; keggC:C00653), C5H11O7P*2, charge 0, SMILES [*]C[C@H](O)[C@H](O)[C@H](O)COP(=O)(O)O[*]
EC numbers: 2.4.1.70 (poly(ribitol-phosphate) alpha-N-acetylglucosaminyltransferase)

The same reaction in each source database:
- KEGG R02717 (UDP-N-acetyl-D-glucosamine:poly(ribitol-phosphate) N-acetyl-D-glucosaminyltransferase): UDP-N-acetyl-alpha-D-glucosamine + Poly(ribitol phosphate) <=> UDP + N-Acetyl-D-glucosaminyl-poly(ribitol phosphate)
